Reaction: strictosidine beta-D-glucohydrolase
KEGG reaction R03820

[Equation]
3-alpha(S)-Strictosidine + H2O <=> Strictosidine aglycone + D-Glucose

[Compounds]
  H2O (C00001, H2O)
  D-Glucose (C00031, C6H12O6)
  Strictosidine aglycone (C03309, C21H24N2O4)
  3-alpha(S)-Strictosidine (C03470, C27H34N2O9)

[Substrate-product pairs]
  D-Glucose / 3-alpha(S)-Strictosidine (RC00049)
  Strictosidine aglycone / 3-alpha(S)-Strictosidine (RC00049)

[Pathways]
  Indole alkaloid biosynthesis (map00901)
  Metabolic pathways (map01100)
  Biosynthesis of secondary metabolites (map01110)

[Modules]
  Geissoschizine biosynthesis, tryptophan => geissoschizine (M00981)

[Enzymes]
  3alpha(S)-strictosidine beta-glucosidase (EC 3.2.1.105)

[Orthologs]
  strictosidine beta-D-glucosidase (SGR1, K12693)

[Cross-references]
  RHEA: 12920
